Simplified diagram of Aeromonas veronii purine metabolic pathway
SmpB and tmRNA Orchestrate Purine Pathway for the Trimethoprim Resistance in Aeromonas veronii. Dan Wang, et al. Front Cell Infect Microbiol. 2020;10:239. PMC7270562, F3

Simplified diagram of Aeromonas veronii purine metabolic pathway. The metabolites with a change between wild-type, ΔsmpB and ΔssrA strains were framed by solid line and presented by heat-map. Compounds with no significant difference in content of the three strains were not labeled.

Candidate Homo sapiens genes, from OCR of the figure and alias matching: WDTC1, NT5C2, EMP2, BRAP, MFAP1
